Hydroxyl Radical
Cyprinus carpio, Comparative Toxicogenomics Database, MeSH D017665

Effects on cell and tissue processes:
- [bisphenol A results in increased positive regulation of reactive oxygen species biosynthetic process] which results in increased abundance of Hydroxyl Radical, in Head Kidney, Macrophages, Cells, Cultured (PMID 29261303)
- [bisphenol S results in increased positive regulation of reactive oxygen species biosynthetic process] which results in increased abundance of Hydroxyl Radical, in Head Kidney, Macrophages, Cells, Cultured (PMID 29261303)
